CUL2+ELOB+ELOC+RBX1+VHL
Organism: Homo sapiens
Identifier: complex of P40337_P62877_Q13617_Q15369_Q15370

Regulation collected from pathway and interaction resources:
ASB3 (Ankyrin repeat and SOCS box protein 3) activates CUL2+ELOB+ELOC+RBX1+VHL [SIGNOR; PMID 15899873]
SOCS1 (Suppressor of cytokine signaling 1) activates CUL2+ELOB+ELOC+RBX1+VHL [SIGNOR; PMID 10747851]
SOCS5 (Suppressor of cytokine signaling 5) activates CUL2+ELOB+ELOC+RBX1+VHL [SIGNOR; PMID 15590694]

Intercellular roles and location: intracellular